Organism: Escherichia coli K-12 MG1655
Source: EcoCyc 27.1

Reactions in order:
1. DNA-binding transcriptional regulator RstA [cytosol] + RstB-N-phospho-L-histidine [inner membrane (sensu Gram-negative Bacteria)] => DNA-binding transcriptional regulator RstA-phosphorylated [cytosol] + sensor histidine kinase RstB [inner membrane]
   no enzyme is linked to this step in the database
2. sensor histidine kinase RstB [inner membrane] + ATP [cytosol] => RstB-N-phospho-L-histidine [inner membrane (sensu Gram-negative Bacteria)] + ADP [cytosol]
   no enzyme is linked to this step in the database

Genes (2): rstA, rstB

Pathway name: RstBA Two-Component Signal Transduction System

Identifier: PWY0-1497
Pathway class: Signal transduction pathways
Evidence: experimental
References: PMID 15522865, 17468243

Summary:
In E. coli, two-component regulatory systems sense and respond to changes in environmental conditions. In the prototypical system a membrane associated sensor kinase autophosphorylates in response to an environmental signal. The sensor kinase then transfers a phosphoryl group to a response regulator (RR) which, thus activated, effects a response. The majority of RRs in E. coli are transcription factors.

The RstBA two-component system comprises RstB - the membrane associated sensor kinase - and RstA - the cytoplasmic response regulator [PMID 15522865]. The RstA regulon includes genes involved in acid tolerance, curli fimbria formation and anaerobic respiration. PhoP directly regulates the rstBA operon and RstBA-PhoQP are thought to form a signal relay cascade involved in the adaptive response to acid conditions [PMID 12813061, 17468243].
